A drug

[Properties]
  Formula: C23H21N2O6S. Na
  Exact mass: 476.1018
  Mol weight: 476.48

[Efficacy]
  Antibacterial, Cell wall biosynthesis inhibitor

[Targets]
  penicillin binding protein

[Pathways of the targets]
  Peptidoglycan biosynthesis (ko00550)

[Class]
  Antibacterial
  DG01710  beta-Lactam antibiotic
  DG01713  Penicillin skeleton group
  DG01480  Penicillin

The drug described above: Carbenicillin phenyl sodium (USAN)
KEGG drug D02199
Also called: Carfecillin sodium (JAN)

[Classification]
  Anatomical Therapeutic Chemical (ATC) classification > G GENITO URINARY SYSTEM AND SEX HORMONES > G01 GYNECOLOGICAL ANTIINFECTIVES AND ANTISEPTICS > G01A ANTIINFECTIVES AND ANTISEPTICS, EXCL. COMBINATIONS WITH CORTICOSTEROIDS > G01AA Antibiotics > G01AA08 Carfecillin
  Drug groups > Antibacterial > DG01710  beta-Lactam antibiotic > DG01713  Penicillin skeleton group > DG01480  Penicillin > DG00443  Carfecillin
  Antimicrobials > Antibacterials > Cell wall biosynthesis inhibitor, beta-lactam > Other penicillin
  Prodrugs [br08324.html]

[Comment]
  beta-Lactam, penicillin, Semisynthetic penicillin: extended spectrum penicillin
  Active form of prodrug: Carbenicillin
  Same as: C13976
  ATC code: G01AA08
  Chemical structure group: DG00443

[Cross-references]
  CAS: 21649-57-0
  PubChem: 7849259
  ChEBI: 34612
  LigandBox: D02199
  J-GLOBAL: J11.179A
